# Myo3a (myosin IIIA)

Organism: Mus musculus
Source: PhosphoSitePlus kinase-substrate dataset
Notation: residue and position, then seven residues on each side, with modifiable residues in lower case

Substrates (1):
- Myo3a (myosin IIIA): T184 sTRHRLNtSVGTPFW in Pkinase (in vitro); S177 GVSAQLSsTRHRLNt in Pkinase (in vitro); S332 KKGNLNRsLISSLKD (in vitro); S313 DIHQCLGsTEKARHE (in vitro)
